Organism: Bacillus subtilis 168
Source: SubtiWiki

Genes in order:
1. parE (BSU_18090): subunit of DNA topoisomerase IV
2. parC (BSU_18100): subunit of DNA topoisomerase IV

Repressed by: lexA
Sigma factor: sigA

Operon: parE to parC operon
